Organism: Pseudomonas aeruginosa PAO1
Location: Cytoplasmic Membrane
General function: quorum sensing, transmembrane transport
Specific function: drug transmembrane transporter activity

Gene Ontology
Component: membrane
Function: drug transmembrane transporter activity
Process: quorum sensing; transmembrane transport

Protein: probable Resistance-Nodulation-Cell Division (RND) efflux membrane fusion protein precursor probable RND efflux membrane fusion protein precursor (mexH, PA4206)